# Ergotamine tartrate (JP18/USP)
KEGG drug D00679
Also called: Ergomar (TN)

Properties:
  Formula: (C33H35N5O5)2. C4H6O6
  Exact mass: 1312.5441
  Mol weight: 1313.41

Efficacy:
  Antimigraine, Vasoconstrictor, alpha1-Adrenergic receptor antagonist, Serotonin receptor antagonist

Targets:
  ADRA1
  HTR1A
  HTR1B
  HTR1D

Pathways of the targets:
  Calcium signaling pathway (hsa04020)
  Neuroactive ligand-receptor interaction (hsa04080)
  Vascular smooth muscle contraction (hsa04270)

Metabolism:
  Enzyme: CYP3A4

Class:
  Neuropsychiatric agent
  DG01472  Dopamine agonist
  DG01468  Dopamine D2-receptor agonist
  DG01964  Ergot alkaloid
  DG01982  Antimigraine, ergot alkaloid
  Analgesic
  DG01518  5-HT1B/1D-receptor agonist
  Metabolizing enzyme substrate
  DG01633  CYP3A/CYP3A4 substrate
  DG02913  CYP3A4 substrate

Classification:
  Anatomical Therapeutic Chemical (ATC) classification > N NERVOUS SYSTEM > N02 ANALGESICS > N02C ANTIMIGRAINE PREPARATIONS > N02CA Ergot alkaloids > N02CA02 Ergotamine
  USP drug classification > Antimigraine Agents > Ergot Alkaloids > Ergotamine
  Drug groups > Neuropsychiatric agent > DG01472  Dopamine agonist > DG01468  Dopamine D2-receptor agonist > DG00834  Ergotamine
  Drug groups > Neuropsychiatric agent > DG01964  Ergot alkaloid > DG01982  Antimigraine, ergot alkaloid > DG00834  Ergotamine
  Drug groups > Analgesic > DG01518  5-HT1B/1D-receptor agonist > DG00834  Ergotamine
  Drug groups > Metabolizing enzyme substrate > DG01633  CYP3A/CYP3A4 substrate > DG02913  CYP3A4 substrate > DG00834  Ergotamine
  Target-based classification of drugs > G Protein-coupled receptors > Rhodopsin family > Adrenaline > ADRA1
  Target-based classification of drugs > G Protein-coupled receptors > Rhodopsin family > Serotonin > HTR1A
  Target-based classification of drugs > G Protein-coupled receptors > Rhodopsin family > Serotonin > HTR1B
  Target-based classification of drugs > G Protein-coupled receptors > Rhodopsin family > Serotonin > HTR1D
  Drugs listed in the Japanese Pharmacopoeia > Chemicals
  Drug metabolizing enzymes and transporters [br08309.html] > Drug metabolizing enzymes

Comment:
  Elgot alkaloid
  ATC code: N02CA02
  Chemical structure group: DG00834
  Product (DG00834): D00679<US>
  Product (mixture): D07585<JP> D07600<US>

Cross-references:
  CAS: 379-79-3
  PubChem: 7847745
  ChEBI: 4827
  LigandBox: D00679
  NIKKAJI: J349.646E
